Relations of Homo sapiens SIAE in Comparative Toxicogenomics Database, through Pathway Commons
Gene-to-gene relations here were derived automatically, often by joining two papers through a shared chemical. They need not mean that one gene acts on the other.

SIAE is affected by Arsenic [PMID 32525701]; Arsenic Trioxide [PMID 20458559]; CGP 52608 [PMID 28238834]; Lactic Acid [PMID 30851411]; N(alpha)-methyl-L-tryptophan [PMID 31054353]; aristolochic acid A [PMID 33212167]; belinostat [PMID 27188386]; bisphenol F [PMID 34186270]; butanal [PMID 26079696]; cadmium atom [PMID 24376830]; cisplatin [PMID 27392435]; cyclosporin A [PMID 19770486, 20106945]; ethyl methanesulfonate [PMID 23649840]; formaldehyde [PMID 23649840]; ivermectin [PMID 32959892]; methyl methanesulfonate [PMID 23649840, 26011545]; methylmercury chloride [PMID 28001369]; ochratoxin A [PMID 30559759]; paracetamol [PMID 22230336, 33387578]; silicon dioxide [PMID 25895662]; valproic acid [PMID 15901671, 19101580, 21427059, 23179753, 25979313, 27188386 and 2 more]; vorinostat [PMID 27188386].
SIAE is in a complex with RORA.